LITAF (Homo sapiens): relations recorded in Comparative Toxicogenomics Database
Gene-to-gene relations here were derived automatically, often by joining two papers through a shared chemical. They need not mean that one gene acts on the other.

LITAF has its expression controlled by INS [PMID 28628672]; NOG [PMID 27188386]; PPARA [PMID 19710929].
LITAF has its state changed by ABCC1 [PMID 12018890, 23052202, 26598702]; AQP9 [PMID 15336539, 16968895, 19100828, 23563754, 25953102, 26598702]; CSF3 [PMID 22940758, 26598702]; SLC2A1 [PMID 17064664, 26598702].
LITAF is affected by 17beta-estradiol [PMID 22574217]; 2,3,7,8-tetrachlorodibenzodioxine [PMID 20106945, 21215274, 21632981, 33387578]; 3-isobutyl-1-methyl-7H-xanthine [PMID 28628672]; 4,4'-sulfonyldiphenol [PMID 28628672]; 5-azacytidine [PMID 19194470]; Aluminum [PMID 17408380]; Arsenic [PMID 25304211]; Arsenic Trioxide [PMID 26598702]; Copper [PMID 16391388, 32302855]; Mecamylamine [PMID 12588870]; N-methyl-4-phenylpyridinium [PMID 24810058]; Nicotine [PMID 12588870]; Resveratrol [PMID 12002526, 12569576, 18089832]; Rosiglitazone [PMID 20847119]; S-(1,2-dichlorovinyl)-L-cysteine [PMID 35811015]; Selenium [PMID 19244175]; Vanadium [PMID 17408380]; aflatoxin B1 [PMID 27153756]; all-trans-retinoic acid [PMID 33167477]; aristolochic acid A [PMID 33212167]; atrazine [PMID 22378314]; benzene [PMID 19162166]; benzo[a]pyrene [PMID 22228805, 22316170, 27901495]; benzo[a]pyrene diol epoxide I [PMID 20018196]; bisphenol A [PMID 29275510, 29458080].
LITAF is affected by butan-1-ol [PMID 29432896]; carbamazepine [PMID 25979313]; chloropicrin [PMID 26352163]; cisplatin [PMID 27594783]; copper(II) sulfate [PMID 19549813, 29054015, 29288301, 29569195, 29705531, 31473897 and 1 more]; cyclosporin A [PMID 20106945, 25562108]; dexamethasone [PMID 28628672]; dorsomorphin [PMID 27188386]; ellagic acid [PMID 12002526]; entinostat [PMID 26272509, 27188386]; ethyl methanesulfonate [PMID 23649840]; formaldehyde [PMID 23649840]; indometacin [PMID 28628672]; isobutanol [PMID 29432896]; lipopolysaccharide [PMID 17408380, 35811015]; methotrexate [PMID 24449571]; methyl methanesulfonate [PMID 23649840]; methylmercury chloride [PMID 23179753, 26272509, 27188386]; nickel sulfate [PMID 18651567]; pioglitazone [PMID 20847119]; pirinixic acid [PMID 19710929]; poly(ethylene) [PMID 17408380]; rotenone [PMID 29955902]; sarin [PMID 19522546]; silicon dioxide [PMID 23806026].
LITAF is affected by sodium arsenite [PMID 10910055, 20816728]; sulforaphane [PMID 26833863]; sunitinib [PMID 31533062]; tert-butyl hydroperoxide [PMID 20847119]; testosterone [PMID 33359661]; thimerosal [PMID 27188386]; titanium atom [PMID 17408380]; trichostatin A [PMID 24935251, 26272509, 27188386]; troglitazone [PMID 20847119]; tubocurarine [PMID 12588870]; valproic acid [PMID 19136453, 23179753, 25979313, 26272509, 27188386, 29154799]; zoledronic acid [PMID 24714768].